A KEGG ortholog group

Diseases:
- Russell-Silver syndrome (H00711)
- Pleomorphic salivary gland adenoma (H02922)

Functional classification:
- KEGG Orthology (KO) > Brite Hierarchies > Protein families: genetic information processing > Transcription factors
- Transcription factors > Eukaryotic type > Zinc finger > Cys2His2 others

This ortholog is zinc finger protein PLAG1.
KEGG ortholog K19484
Symbol: PLAG1

Genes in model organisms:
- Homo sapiens (human): PLAG1
- Mus musculus (house mouse): Plag1
- Rattus norvegicus (rat): Plag1
- Danio rerio (zebrafish): plag1

Cross-references:
- GO: 0000978 0001077

References:
- Hensen K et al. The tumorigenic diversity of the three PLAG family members is associated with different DNA binding capacities. Cancer Res 62:1510-7 (2002)
- Zatkova A et al. Amplification and overexpression of the IGF2 regulator PLAG1 in hepatoblastoma. Genes Chromosomes Cancer 39:126-37 (2004) doi:10.1002/gcc.10307
